EC 2.7.7.78: GDP-D-glucose phosphorylase (BRENDA)

Adler, L.N.; Gomez, T.A.; Clarke, S.G.; Linster, C.L. A novel GDP-D-glucose phosphorylase involved in quality control of the nucleoside diphosphate sugar pool in Caenorhabditis elegans and mammals (2011), J. Biol. Chem., 286, 21511-21523.
Organisms: Caenorhabditis elegans, Homo sapiens, Mus musculus
Protein: mcp-1 (Q5ZR76) [Caenorhabditis elegans]; GDPGP1 (Q6ZNW5) [Homo sapiens]; Gdpgp1 (Q3TLS3) [Mus musculus]
Natural substrates and products: GDP-alpha-D-glucose + phosphate -> alpha-D-glucose 1-phosphate + GDP [Homo sapiens, Mus musculus]; GDP-alpha-D-glucose + phosphate -> alpha-D-glucose 1-phosphate + GDP (the enzyme may be involved in prevention of misincorporation of glucose in place of mannose residues into glycoconjugates i.e. to remove accidentally produced GDP-alpha-D-glucose) [Caenorhabditis elegans]
Substrates and products: GDP-alpha-D-glucose + phosphate -> alpha-D-glucose 1-phosphate + GDP (activities with GDP-L-galactose, GDP-D-mannose and UDP-D-glucose are all less than 3% that with GDP-D-glucose) [Caenorhabditis elegans, Homo sapiens]
KM: 0.002 mM for GDP-alpha-D-glucose (pH 7.5, 31°C) [Homo sapiens]; 0.01 mM for GDP-alpha-D-glucose (pH 7.5, 26°C) [Caenorhabditis elegans]; 1.2 mM for phosphate (pH 7.5, 26°C) [Caenorhabditis elegans]; 2.9 mM for phosphate (pH 7.5, 31°C) [Homo sapiens]
kcat: 26 s-1 for GDP-alpha-D-glucose (pH 7.5, 31°C) [Homo sapiens]; 28.1 s-1 for phosphate (pH 7.5, 31°C) [Homo sapiens]; 265 s-1 for GDP-alpha-D-glucose (pH 7.5, 26°C) [Caenorhabditis elegans]; 380 s-1 for phosphate (pH 7.5, 26°C) [Caenorhabditis elegans]
kcat/KM: 9.7 mM-1 s-1 for phosphate (pH 7.5, 31°C) [Homo sapiens]; 317 mM-1 s-1 for phosphate (pH 7.5, 26°C) [Caenorhabditis elegans]; 1300 mM-1 s-1 for GDP-alpha-D-glucose (pH 7.5, 31°C) [Homo sapiens]; 26500 mM-1 s-1 for GDP-alpha-D-glucose (pH 7.5, 26°C) [Caenorhabditis elegans]
Source tissue: anterior hypodermis [Caenorhabditis elegans]; brain (highest levels measured in brain and testis (4-8 times higher than in the remaining tissues)) [Mus musculus]; embryo (developing) [Caenorhabditis elegans]; heart (highest levels measured in brain and testis (4-8 times higher than in the remaining tissues)) [Mus musculus]; kidney (highest levels measured in brain and testis (4-8 times higher than in the remaining tissues)) [Mus musculus]; larva (expressed in all the normal larval stages observed) [Caenorhabditis elegans]; liver (highest levels measured in brain and testis (4-8 times higher than in the remaining tissues)) [Mus musculus]; spermatheca [Caenorhabditis elegans]; testis (highest levels measured in brain and testis (4-8 times higher than in the remaining tissues)) [Mus musculus]; thymus (highest levels measured in brain and testis (4-8 times higher than in the remaining tissues)) [Mus musculus]
pH optimum: 7.5 (assay at) [Caenorhabditis elegans]
Temperature optimum: 26 °C (assay at) [Caenorhabditis elegans]
Storage: -80°C, 10% glycerol [Caenorhabditis elegans, Homo sapiens, Mus musculus]
Cloning: expression in Escherichia coli [Caenorhabditis elegans, Homo sapiens, Mus musculus]
Names used: C10F3.4 [Caenorhabditis elegans]; C15orf58 [Homo sapiens]